cGas-STING activation pathway
The Role of Human Centromeric RNA in Chromosome Stability. Simon Leclerc, et al. Front Mol Biosci. 2021;8:642732. PMC8044762, F2

cGas-STING activation pathway. In green is the normal pathway, where cytosolic DNA created by the misregulation of cenRNA is detected by cGAS, which will cause the activation of STING (; ). This is detrimental for cancer cells that will inactive STING using different strategies, in red (; ). One possible rescue is to inject synthetic CDN to force the activation of STING, shown in blue ().

Automatic matches of the figure's words to Homo sapiens gene names (unchecked): ENPP1, ATG9A, IRF3
